# RTG transcription factor complex
Organism: Saccharomyces cerevisiae S288C
Complex Portal accession: CPX-828
Also called: RTG1-RTG3 transcription factor complex; RTG complex
Assembly: Homodimer

Heterodimeric transcription factor involved in the regulation of nuclear genes, such as CIT2, in response to mitochondrial stress. Also essential for peroxisome proliferation. Binds to each of two identical non-E-box core sequences, 5-GGTCAC-3, in the 76-bp regulatory upstream activation sequence element of the CIT2 promoter.

Gene Ontology: transcription factor complex (GO:0005667); nucleus (GO:0005634); core promoter sequence-specific DNA binding (GO:0001046); regulation of transcription, DNA-templated (GO:0006357); mitochondria-nucleus signaling pathway (GO:0031930); peroxisome fission (GO:0016559)

Components:
1. RTG1 (Retrograde regulation protein 1, UniProt P32607), 1 copy
2. RTG3 (Retrograde regulation protein 3, UniProt P38165), 1 copy

Evidence: physical interaction evidence used in manual assertion (ECO:0000353); intact:EBI-1149611
References: PMID 9032238